Reaction: (2E)-geranyl diphosphate (MNXM100) = diphosphate (MNXM11) + (1S,4R)-camphene (MNXM5361)
Mass and charge balanced.
Compounds:
- (2E)-geranyl diphosphate (MNXM100; chebi:58057), C10H17O7P2, charge -3, SMILES CC(C)=CCC/C(C)=C/COP(=O)([O-])OP(=O)([O-])[O-]
- diphosphate (MNXM11; chebi:33019), HO7P2, charge -3, SMILES [H]OP(=O)([O-])OP(=O)([O-])[O-]
- (1S,4R)-camphene (MNXM5361; chebi:89), C10H16, charge 0, SMILES C=C1[C@@H]2CC[C@@H](C2)C1(C)C

The same reaction in each source database:
- KEGG: Geranyl diphosphate <=> (-)-Camphene + Diphosphate
- MetaCyc: geranyl diphosphate => (-)-camphene + diphosphate
- Rhea: (2E)-geranyl diphosphate = (1S,4R)-camphene + diphosphate
- ModelSEED: Geranyldiphosphate = PPi + H+ + (-)-Comphene

Names: geranyl-diphosphate diphosphate-lyase [cyclizing, (-)-camphene-forming]; (-)-camphene synthase; R09972
EC numbers: 4.2.3.117 ((-)-camphene synthase)
Source identifiers: KEGG R09972, MetaCyc RXN-5142, Rhea 25484, ModelSEED rxn16818
MetaNetX MNXR113365
